Organism: Homo sapiens

Regulation collected from pathway and interaction resources:
1. AR (Androgen receptor) regulates transcription of [this gene product] [HTRIdb; PMID 20610535]
2. FOXP3 (Forkhead box protein P3) regulates transcription of [this gene product] [HTRIdb; PMID 20554955]
3. Binding partners, no direction known: GRAMD2B [HuRI, IntAct; PMID 25416956, 32296183]; IKBKG [InnateDB, Lit-BM-17; PMID 20098747]; PLEKHF2 [HuRI, IntAct; PMID 25416956, 32296183]

Intercellular roles and location: intracellular, intracellular intercellular related, plasma membrane

Target: FRMD8
Identifier: Q9BZ67
Protein name: FERM domain-containing protein 8